Reaction: NADH + Cu(2+) = Cu(+) + NAD(+)
Not balanced or not checked.
Compounds:
- NADH (MNXM10; chebi:57945), C21H27N7O14P2, charge -2, SMILES NC(=O)C1=CN([C@@H]2O[C@H](COP(=O)([O-])OP(=O)([O-])OC[C@H]3O[C@@H](N4C=NC5=C4N=CN=C5N)[C@H](O)[C@@H]3O)[C@@H](O)[C@H]2O)C=CC1
- Cu(2+) (MNXM731166; chebi:29036), Cu, charge 2, SMILES [Cu+2]
- Cu(+) (MNXM734750; chebi:49552), Cu, charge 1, SMILES [Cu+]
- NAD(+) (MNXM8; chebi:57540), C21H26N7O14P2, charge -1, SMILES NC(=O)C1=CC=C[N+]([C@@H]2O[C@H](COP(=O)([O-])OP(=O)([O-])OC[C@H]3O[C@@H](N4C=NC5=C4N=CN=C5N)[C@H](O)[C@@H]3O)[C@@H](O)[C@H]2O)=C1

The same reaction in each source database:
- ModelSEED: NADH + Cu2+ = NAD + H+ + Cu(I)

Names: R170-RXN.c; R170-RXN.p
EC numbers: 1.16.1.-
Source identifiers: ModelSEED rxn20675, ModelSEED rxn20676
MetaNetX MNXR175685
